Curated chemical-gene interactions, Comparative Toxicogenomics Database
Organism: Fundulus lima

Interactions in context:
- the compound inhibits the reaction [Cadmium Chloride results in decreased activity of ABCC2 protein] (PMID 11961059)
- the compound inhibits the reaction [Mercuric Chloride results in decreased activity of ABCC2 protein] (PMID 11961059)

Compound: RES 701-1 (MeSH C087120)
